Malic enzyme (gene ME1, UniProt B8YB77, BMDBP02566)

Organism: Bos taurus
Type: enzyme
General function: Energy production and conversion

Pathways
LPS and Citrate Signaling and Inflammation (SMP0120946); Pyruvate Metabolism (SMP0087231); Transfer of Acetyl Groups into Mitochondria (SMP0087254)

Associated metabolites
NADH